Complex: UDP-glucuronosyltransferase 1A1 complex, UGT1A1-1-UGT2B7 variant
Organism: Homo sapiens
Complex Portal accession: CPX-8557

Membrane-bound UDP-glucuronosyltransferase present in the endoplasmic reticulum that catalyzes the transfer of glucuronic acid to hydroxyl, carboxyl, or amine group compounds. Required for the biotransformation of lipophilic xenobiotics, increasing the conjugated metabolite's water solubility and facilitating excretion into either the urine or bile.

Gene Ontology: endoplasmic reticulum membrane (GO:0005789); glucuronosyltransferase activity (GO:0015020); catalytic complex (GO:1902494)

Components:
- UGT2B7 (UDP-glucuronosyltransferase 2B7, UniProt P16662)
- UGT1A1 (UDP-glucuronosyltransferase 1A1, UniProt P22309-1)

EC: 2.4.1.17
Rhea reactions: RHEA:63720, RHEA:21032, RHEA:53004, RHEA:52880
Evidence: physical interaction evidence used in manual assertion (ECO:0000353); intact:EBI-48419389
References: PMID 27857056